Organism: Pan troglodytes (Chimpanzee)

Member: Lactosylceramide 4-alpha-galactosyltransferase, gene A4GALT, UniProt Q9N291, EC 2.4.1.228
  a beta-D-Gal-(1->4)-beta-D-Glc-(1<->1)-Cer(d18:1(4E)) + UDP-alpha-D-galactose => a globoside Gb3Cer (d18:1(4E)) + UDP + H(+) [RHEA:11924]
  a beta-D-Gal-(1<->1')-ceramide + UDP-alpha-D-galactose => alpha-D-Gal-(1->4)-beta-D-Gal-(1<->1')-Cer + UDP + H(+) [RHEA:60044]
  a globoside Gb4Cer (d18:1(4E)) + UDP-alpha-D-galactose => a globoside NOR1 (d18:1(4E)) + UDP + H(+) [RHEA:48284]
  a beta-D-galactosyl-(1<->1')-N-acylsphing-4-enine + UDP-alpha-D-galactose => alpha-D-Gal-(1->4)-beta-D-Gal-(1<->1')-Cer(d18:1(4E)) + UDP + H(+) [RHEA:60060]
  a neolactoside nLc4Cer + UDP-alpha-D-galactose => a neolactoside IV(4)-alpha-Gal-nLc4Cer + UDP + H(+) [RHEA:84923]
  a neolactoside nLc4Cer(d18:1(4E)) + UDP-alpha-D-galactose => a neolactoside IV(4)-alpha-Gal-nLc4Cer(d18:1(4E)) + UDP + H(+) [RHEA:86959]
  Location: Golgi apparatus membrane; Single-pass type II membrane protein
  Function: Catalyzes the transfer of galactose from UDP-alpha-D-galactose in an alpha1,4 linkage to lactosylceramide/beta-D-galactosyl-(1->4)-beta-D-glucosyl-(1<->1)-ceramide(d18:1(4E)) to produce globotriaosylceramide/globoside Gb3Cer (d18:1(4E)), also known as CD77 (By similarity). Globoside Gb3Cer/CD77 is a root structure in biosynthesis pathway of neutral glycosphingolipids of the globo-series. Broadly expressed in cell membranes of immune cells and other tissues, Gb3Cer/CD77 antigen may participate in mechanisms that regulate cell-cell interactions and cell differentiation. In germinal center B cells, Gb3Cer/CD77 interacts with CD19 to drive centroblast-to-centrocyte transition, B cell receptor complex assembly and T follicular helper cell differentiation. In epithelium, Gb3Cer/CD77 regulates CDH1/E-cadherin-dependent cell-cell adhesion counteracting epithelial-to-mesenchymal transition (By similarity). Also able to transfer galactose to galactosylceramide/beta-D-Gal-(1<->1')-Cer (By similarity).
  Evidence for the pathway: by similarity
Member: 4-galactosyl-N-acetylglucosaminide 3-alpha-L-fucosyltransferase 9, gene FUT9, UniProt Q659L0, EC 2.4.1.152
  a beta-D-galactosyl-(1->4)-N-acetyl-beta-D-glucosaminyl derivative + GDP-beta-L-fucose => a beta-D-galactosyl-(1->4)-[alpha-L-fucosyl-(1->3)]-N-acetyl-beta-D-glucosaminyl derivative + GDP + H(+) [RHEA:14257]
  an alpha-Neu5Ac-(2->3)-beta-D-Gal-(1->4)-beta-D-GlcNAc-(1->3)-beta-D-Gal-(1->4)-beta-D-GlcNAc derivative + GDP-beta-L-fucose => an alpha-Neu5Ac-(2->3)-beta-D-Gal-(1->4)-beta-D-GlcNAc-(1->3)-beta-D-Gal-(1->4)-[alpha-L-Fuc-(1->3)]-beta-D-GlcNAc derivative + GDP + H(+) [RHEA:68044]
  alpha-N-glycoloylneuraminosyl-(2->3)-beta-D-galactosyl-(1->4)-N-acetyl-beta-D-glucosaminyl-(1->3)-beta-D-galactosyl-(1->4)-N-acetyl-beta-D-glucosaminyl-(1->3)-beta-D-galactosyl-(1->4)-beta-D-glucosyl-(1<->1')-ceramide + GDP-beta-L-fucose => alpha-N-glycoloylneuraminosyl-(2->3)-beta-D-galactosyl-(1->4)-N-acetyl-beta-D-glucosaminyl-(1->3)-beta-D-galactosyl-(1->4)-[alpha-L-fucosyl-(1->3)]-N-acetyl-beta-D-glucosaminyl-(1->3)-beta-D-galactosyl-(1->4)-beta-D-glucosyl-(1<->1')-ceramide + GDP + H(+) [RHEA:48388]
  alpha-D-galactosyl-(1->3)-beta-D-galactosyl-(1->4)-N-acetyl-beta-D-glucosaminyl-(1->3)-beta-D-galactosyl-(1->4)-beta-D-glucosyl-(1<->1')-ceramide + GDP-beta-L-fucose => a neolactoside IV(3)-alpha-Gal,III(3)-alpha-Fuc-nLc4Cer + GDP + H(+) [RHEA:48380]
  a neolactoside nLc4Cer + GDP-beta-L-fucose => a neolactoside III(3)-alpha-Fuc-nLc4Cer + GDP + H(+) [RHEA:48376]
  an N-acetyl-alpha-neuraminyl-(2->3)-beta-D-galactosyl-(1->4)-N-acetyl-beta-D-glucosaminyl derivative + GDP-beta-L-fucose => an alpha-Neu5Ac-(2->3)-beta-D-Gal-(1->4)-[alpha-L-Fuc-(1->3)]-beta-D-GlcNAc derivative + GDP + H(+) [RHEA:56076]
  beta-D-Gal-(1->4)-beta-D-GlcNAc-(1->3)-beta-D-Gal-(1->4)-D-Glc + GDP-beta-L-fucose => beta-D-Gal-(1->4)-[alpha-L-Fuc-(1->3)]-beta-D-GlcNAc-(1->3)-beta-D-Gal-(1->4)-D-Glc + GDP + H(+) [RHEA:77187]
  an alpha-L-Fuc-(1->2)-beta-D-Gal-(1->4)-beta-D-GlcNAc derivative + GDP-beta-L-fucose => an alpha-L-Fuc-(1->2)-beta-D-Gal-(1->4)-[alpha-L-Fuc-(1->3)]-beta-D-GlcNAc derivative + GDP + H(+) [RHEA:77191]
  Regulation: Activated by Mn2+.
  Location: Golgi apparatus, trans-Golgi network membrane; Single-pass type II membrane protein. Golgi apparatus membrane
  Evidence for the pathway: by similarity
Member: CMP-N-acetylneuraminate-beta-galactosamide-alpha-2,3-sialyltransferase 1, gene ST3GAL1, UniProt Q6KB59, EC 2.4.3.4, 2.4.3.2
  a beta-D-galactosyl-(1->3)-N-acetyl-alpha-D-galactosaminyl derivative + CMP-N-acetyl-beta-neuraminate => an N-acetyl-alpha-neuraminyl-(2->3)-beta-D-galactosyl-(1->3)-N-acetyl-alpha-D-galactosaminyl derivative + CMP + H(+) [RHEA:21616]
  a ganglioside GM1 + CMP-N-acetyl-beta-neuraminate => a ganglioside GD1a + CMP + H(+) [RHEA:48260]
  a ganglioside GM1 (d18:1(4E)) + CMP-N-acetyl-beta-neuraminate => a ganglioside GD1a (d18:1(4E)) + CMP + H(+) [RHEA:18021]
  ganglioside GM1 (d18:1(4E)/18:0) + CMP-N-acetyl-beta-neuraminate => ganglioside GD1a (18:1(4E)/18:0) + CMP + H(+) [RHEA:48248]
  a ganglioside GA1 + CMP-N-acetyl-beta-neuraminate => a ganglioside GM1b + CMP + H(+) [RHEA:48244]
  a ganglioside GA1 (d18:1(4E)) + CMP-N-acetyl-beta-neuraminate => a ganglioside GM1b (d18:1(4E)) + CMP + H(+) [RHEA:47560]
  a ganglioside GD1b + CMP-N-acetyl-beta-neuraminate => a ganglioside GT1b + CMP + H(+) [RHEA:48240]
  a 3-O-[beta-D-galactosyl-(1->3)-N-acetyl-alpha-D-galactosaminyl]-L-threonyl-[protein] + CMP-N-acetyl-beta-neuraminate => a 3-O-[N-acetyl-alpha-neuraminyl-(2->3)-beta-D-galactosyl-(1->3)-N-acetyl-alpha-D-galactosaminyl]-L-threonyl-[protein] + CMP + H(+) [RHEA:56208]
  a 3-O-[beta-D-galactosyl-(1->3)-N-acetyl-alpha-D-galactosaminyl]-L-seryl-[protein] + CMP-N-acetyl-beta-neuraminate => a 3-O-[N-acetyl-alpha-neuraminyl-(2->3)-beta-D-galactosyl-(1->3)-N-acetyl-alpha-D-galactosaminyl]-L-seryl-[protein] + CMP + H(+) [RHEA:56204]
  Location: Golgi apparatus, Golgi stack membrane; Single-pass type II membrane protein. Golgi apparatus, trans-Golgi network membrane; Single-pass type II membrane protein. Secreted
  Function: A beta-galactoside alpha2->3 sialyltransferase involved in terminal sialylation of glycoproteins and glycolipids. Catalyzes the transfer of sialic acid (N-acetyl-neuraminic acid; Neu5Ac) from the nucleotide sugar donor CMP-Neu5Ac onto acceptor Galbeta-(1->3)-GalNAc-terminated glycoconjugates through an alpha2-3 linkage. Adds sialic acid to the core 1 O-glycan, Galbeta-(1->3)-GalNAc-O-Ser/Thr, which is a major structure of mucin-type O-glycans. As part of a homeostatic mechanism that regulates CD8-positive T cell numbers, sialylates core 1 O-glycans of T cell glycoproteins, SPN/CD43 and PTPRC/CD45. Prevents premature apoptosis of thymic CD8-positive T cells prior to peripheral emigration, whereas in the secondary lymphoid organs controls the survival of CD8-positive memory T cells generated following a successful immune response. Transfers sialic acid to asialofetuin, presumably onto Galbeta-(1->3)-GalNAc-O-Ser. Sialylates GM1a, GA1 and GD1b gangliosides to form GD1a, GM1b and GT1b, respectively.
  Evidence for the pathway: by similarity
Member: CMP-N-acetylneuraminate-beta-galactosamide-alpha-2,3-sialyltransferase 2, gene ST3GAL2, UniProt Q6KB58, EC 2.4.3.4, 2.4.3.2
  a beta-D-galactosyl-(1->3)-N-acetyl-alpha-D-galactosaminyl derivative + CMP-N-acetyl-beta-neuraminate => an N-acetyl-alpha-neuraminyl-(2->3)-beta-D-galactosyl-(1->3)-N-acetyl-alpha-D-galactosaminyl derivative + CMP + H(+) [RHEA:21616]
  a ganglioside GM1 + CMP-N-acetyl-beta-neuraminate => a ganglioside GD1a + CMP + H(+) [RHEA:48260]
  a ganglioside GM1 (d18:1(4E)) + CMP-N-acetyl-beta-neuraminate => a ganglioside GD1a (d18:1(4E)) + CMP + H(+) [RHEA:18021]
  ganglioside GM1 (d18:1(4E)/18:0) + CMP-N-acetyl-beta-neuraminate => ganglioside GD1a (18:1(4E)/18:0) + CMP + H(+) [RHEA:48248]
  a ganglioside GA1 + CMP-N-acetyl-beta-neuraminate => a ganglioside GM1b + CMP + H(+) [RHEA:48244]
  a ganglioside GA1 (d18:1(4E)) + CMP-N-acetyl-beta-neuraminate => a ganglioside GM1b (d18:1(4E)) + CMP + H(+) [RHEA:47560]
  a ganglioside GD1b + CMP-N-acetyl-beta-neuraminate => a ganglioside GT1b + CMP + H(+) [RHEA:48240]
  a ganglioside GD1b (d18:1(4E)) + CMP-N-acetyl-beta-neuraminate => a ganglioside GT1b (d18:1(4E)) + CMP + H(+) [RHEA:47572]
  a globoside GalGb4Cer + CMP-N-acetyl-beta-neuraminate => a globoside MSGG + CMP + H(+) [RHEA:65372]
  Location: Golgi apparatus, Golgi stack membrane; Single-pass type II membrane protein. Secreted
  Evidence for the pathway: by similarity
Member: CMP-N-acetylneuraminate-beta-galactosamide-alpha-2,3-sialyltransferase 4, gene ST3GAL4, UniProt P61130, EC 2.4.3.2, 2.4.3.4, 2.4.3.6
  a beta-D-galactosyl-(1->3)-N-acetyl-beta-D-galactosaminyl derivative + CMP-N-acetyl-beta-neuraminate => an N-acetyl-alpha-neuraminyl-(2->3)-beta-D-galactosyl-(1->3)-N-acetyl-beta-D-galactosaminyl derivative + CMP + H(+) [RHEA:52380]
  a beta-D-galactosyl-(1->3)-N-acetyl-alpha-D-galactosaminyl derivative + CMP-N-acetyl-beta-neuraminate => an N-acetyl-alpha-neuraminyl-(2->3)-beta-D-galactosyl-(1->3)-N-acetyl-alpha-D-galactosaminyl derivative + CMP + H(+) [RHEA:21616]
  a beta-D-galactosyl-(1->4)-N-acetyl-beta-D-glucosaminyl derivative + CMP-N-acetyl-beta-neuraminate => an N-acetyl-alpha-neuraminyl-(2->3)-beta-D-galactosyl-(1->4)-N-acetyl-beta-D-glucosaminyl derivative + CMP + H(+) [RHEA:52316]
  a ganglioside GM1 (d18:1(4E)) + CMP-N-acetyl-beta-neuraminate => a ganglioside GD1a (d18:1(4E)) + CMP + H(+) [RHEA:18021]
  a ganglioside GA1 (d18:1(4E)) + CMP-N-acetyl-beta-neuraminate => a ganglioside GM1b (d18:1(4E)) + CMP + H(+) [RHEA:47560]
  a ganglioside GT1c (d18:1(4E)) + CMP-N-acetyl-beta-neuraminate => a ganglioside GQ1c (d18:1(4E)) + CMP + H(+) [RHEA:47588]
  a neolactoside nLc4Cer + CMP-N-acetyl-beta-neuraminate => a neolactoside IV(3)-alpha-NeuAc-nLc4Cer + CMP + H(+) [RHEA:65432]
  a neolactoside nLc4Cer(d18:1(4E)) + CMP-N-acetyl-beta-neuraminate => a neolactoside IV(3)-alpha-NeuAc-nLc4Cer(d18:1(4E)) + CMP + H(+) [RHEA:18913]
  Location: Golgi apparatus, Golgi stack membrane; Single-pass type II membrane protein. Secreted
  Function: A beta-galactoside alpha2-3 sialyltransferase involved in terminal sialylation of glycoproteins and glycolipids. Catalyzes the transfer of sialic acid (N-acetyl-neuraminic acid; Neu5Ac) from the nucleotide sugar donor CMP-Neu5Ac onto acceptor Galbeta-(1->3)-GalNAc- and Galbeta-(1->4)-GlcNAc-terminated glycoconjugates through an alpha2-3 linkage (By similarity). Plays a major role in hemostasis. Responsible for sialylation of plasma VWF/von Willebrand factor, preventing its recognition by asialoglycoprotein receptors (ASGPR) and subsequent clearance. Regulates ASGPR-mediated clearance of platelets (By similarity). Participates in the biosynthesis of the sialyl Lewis X epitopes, both on O- and N-glycans, which are recognized by SELE/E-selectin, SELP/P-selectin and SELL/L-selectin. Essential for selectin-mediated rolling and adhesion of leukocytes during extravasation (By similarity). Contributes to adhesion and transendothelial migration of neutrophils likely through terminal sialylation of CXCR2 (By similarity). In glycosphingolipid biosynthesis, sialylates GM1 and GA1 gangliosides to form GD1a and GM1b, respectively (By similarity). Metabolizes brain c-series ganglioside GT1c forming GQ1c (By similarity). Synthesizes ganglioside LM1 (IV3Neu5Ac-nLc4Cer), a major structural component of peripheral nerve myelin (By similarity).
  Evidence for the pathway: by similarity

Pathway: Glycolipid biosynthesis in Pan troglodytes (Chimpanzee).
